Activation of the Akt (insulin signaling pathway) and FXR by bile acids in hepatocytes
Bile acids as regulatory molecules. Phillip B. Hylemon, et al. J Lipid Res. 2009 Aug;50(8):1509-1520. PMC2724047, Fig. 6

Activation of the Akt (insulin signaling pathway) and FXR by bile acids in hepatocytes. Taurocholate (TCA) activates the AKT pathway via a Gαi protein;coupled receptor(s). Phosphoinositide-dependent protein kinase 1 (PDK-1), a kinase in the insulin signaling pathway, then activates atypical protein kinase C ζ (PKCζ). Activated PKCζ is proposed to phosphorylate FXR, enhancing its ability to bind TCA and induce the gene encoding SHP. Activated Akt phosphorylates the transcription factor FOX01. The phosphorylated form of FOX01 exits the nucleus, allowing for the downregulation of gluconeogenic genes [PEP carboxykinase (PEPCK) and glucose-6-phosphatase (G-6-Pase)]. Akt also phosphorylates glycogen synthase kinase 3 (GSK-3), inactivating this kinase, which allows for the dephosphorylation and activation of glycogen synthase activity. NTCP, Na+/taurocholate cotransporting polypeptide; DCA, deoxycholic acid; Src, src family kinases; EGFR, epidermal growth factor receptor; PTP, phosphotyrosine phosphatase; PTX, pertussis toxin; IR, insulin receptor.

Candidate Homo sapiens genes, from OCR of the figure and alias matching: EGFR, SRC, PDK1
